Tetrahydrofolate interconversion in Mycobacterium tuberculosis (strain CDC 1551 / Oshkosh)

Class: One-carbon metabolism

Member: Bifunctional protein FolD, gene folD (MT3464), UniProt P9WG80, EC 1.5.1.5, 3.5.4.9
  (6R)-5,10-methylene-5,6,7,8-tetrahydrofolate + NADP(+) = (6R)-5,10-methenyltetrahydrofolate + NADPH [RHEA:22812]
  (6R)-5,10-methenyltetrahydrofolate + H2O = (6R)-10-formyltetrahydrofolate + H(+) [RHEA:23700]
  Function: Catalyzes the oxidation of 5,10-methylenetetrahydrofolate to 5,10-methenyltetrahydrofolate and then the hydrolysis of 5,10-methenyltetrahydrofolate to 10-formyltetrahydrofolate.
  Evidence for the pathway: by sequence model
Member: Serine hydroxymethyltransferase 1, gene glyA1 (MT1125), UniProt P9WGI8, EC 2.1.2.1
  (6R)-5,10-methylene-5,6,7,8-tetrahydrofolate + glycine + H2O = (6S)-5,6,7,8-tetrahydrofolate + L-serine [RHEA:15481]
  Cofactors: pyridoxal 5'-phosphate
  Location: Cytoplasm
  Evidence for the pathway: by sequence model
Member: Serine hydroxymethyltransferase 2, gene glyA2 (MT0076), UniProt P9WGI6, EC 2.1.2.1
  (6R)-5,10-methylene-5,6,7,8-tetrahydrofolate + glycine + H2O = (6S)-5,6,7,8-tetrahydrofolate + L-serine [RHEA:15481]
  Cofactors: pyridoxal 5'-phosphate
  Location: Cytoplasm
  Evidence for the pathway: by sequence model
